Reaction: mercaptoethanol (MNXM1093356) + 2-oxo-3-sulfanylpropanoate (MNXM1214) = Unknown (MNXM1104963) + pyruvate (MNXM23)
Not balanced or not checked.

The same reaction in each source database:
- SABIO-RK: 2-Mercaptoethanol + 3-Mercaptopyruvate = Unknown + Pyruvate

Names: 3-mercaptopyruvate sulfurtransferase
EC numbers: 2.8.1.2 (3-mercaptopyruvate sulfurtransferase)
Source identifiers: SABIO-RK 7693
MetaNetX MNXR133424
